Curated chemical-gene interactions, Comparative Toxicogenomics Database
Organism: Mus musculus

Interactions in context:
- NEIL1 protein affects the metabolism of the compound (PMID 20067321)

Compound: 8,5'-cyclo-2'-deoxyadenosine (MeSH C056752)
